Organism: Chlorobium chlorochromatii (strain CaD3)

Member: UDP-3-O-acylglucosamine N-acyltransferase, gene lpxD (Cag_1154), UniProt Q3ARF9, EC 2.3.1.191
  a UDP-3-O-[(3R)-3-hydroxyacyl]-alpha-D-glucosamine + a (3R)-hydroxyacyl-[ACP] = a UDP-2-N,3-O-bis[(3R)-3-hydroxyacyl]-alpha-D-glucosamine + holo-[ACP] + H(+) [RHEA:53836]
  Evidence for the pathway: by sequence model

Pathway: LPS lipid A biosynthesis (bacterial outer membrane biogenesis) in Chlorobium chlorochromatii (strain CaD3).
